Causal activity model. Organism: Homo sapiens.

1. molecular adaptor activity, enabled by EEF1A1 [direct assay: PMID 26651998, PMID 36264623]
   input: alpha-aminoacyl-tRNA [PMID 26651998]; cytosolic large ribosomal subunit [PMID 26651998, PMID 36264623]; cytosolic small ribosomal subunit [PMID 26651998]
   occurs in: ribosome [PMID 26651998, PMID 36264623]
   part of: translational elongation [PMID 26651998, PMID 36264623]
   small-molecule inhibitor (-): Didemnin B

Gene products: EEF1A1

Model: Translation elongation by eEF1 (EEF1A1) (Human)